rap1b (ZFIN:ZDB-GENE-030131-9662)
Organism: Danio rerio
Type: Gene Ontology causal activity model

Annotated activities:
- rap1b has MAP kinase kinase activity [genetic interaction: PMID 26280580]
- rap1b acts causally upstream of or within heart development [genetic interaction: PMID 23226434]
- rap1b acts causally upstream of or within convergent extension [genetic interaction: PMID 26280580]
- rap1b acts causally upstream of or within chondrocyte intercalation involved in growth plate cartilage morphogenesis [genetic interaction: PMID 26280580]
- rap1b acts causally upstream of or within convergent extension involved in gastrulation [genetic interaction: PMID 30018450]
- rap1b acts causally upstream of or within somitogenesis [genetic interaction: PMID 23192979]
- rap1b acts causally upstream of or within embryonic cranial skeleton morphogenesis [genetic interaction: PMID 30018450]
- rap1b acts causally upstream of or within cartilage morphogenesis [genetic interaction: PMID 26280580]
- rap1b acts causally upstream of or within somite rostral/caudal axis specification [genetic interaction: PMID 23192979]
Other statements:
- rap1b (located in cell-cell junction) [mutant phenotype: PMID 19093037]